Spermidine biosynthesis in Prochlorococcus marinus (strain MIT 9303)

Class: Amine and polyamine biosynthesis

Sub-pathway: spermidine from putrescine
Step 1 of 1: Polyamine aminopropyltransferase, gene speE (P9303_29501), UniProt A2CDX0, EC 2.5.1.16
  S-adenosyl 3-(methylsulfanyl)propylamine + putrescine = S-methyl-5'-thioadenosine + spermidine + H(+) [RHEA:12721]
  Location: Cytoplasm
  Evidence for the pathway: by sequence model
